Pathway figure: Multiscale model of lignin biosynthesis for predicting bioenergy traits in Populus trichocarpa
Paper: A multiscale model of lignin biosynthesis for predicting bioenergy traits in Populus trichocarpa. Megan L. Matthews, et al. Comput Struct Biotechnol J. 2021;19:168-182. PMC7773863, F1

Caption: Monolignol biosynthetic pathway in P. trichocarpa. The PtrCSE1&2, PtrAPX1, and PtrALDH reactions (dashed lines) are not included in the model as the reactions were discovered after the onset of the study or had not been confirmed in poplar species.
